An integrated study of Threonine-pathway enzyme kinetics in Escherichia coli (CellML model, repository ModelEngineering/ExplorerSB)

Publication: PMID 11368768, PMID 11368770

This model runs in COR and OpenCell and the units are consistent throughout. It is unknown whether it can recreate the published results, as there are no figures containing output of the complete model to compare it to. It is expected that if validation was carried out the model would be unable to recreate the published results, as some equations were missing from the paper and extrapolated from the reaction scheme.
ABSTRACT: We have determined the kinetic parameters of the individual steps of the threonine pathway from aspartate in Escherichia coli under a single set of experimental conditions chosen to be physiologically relevant. Our aim was to summarize the kinetic behaviour of each enzyme in a single tractable equation that takes into account the effect of the products as competitive inhibitors of the substrates in the forward reaction and also, when appropriate (e.g. near-equilibrium reactions), as substrates of the reverse reactions. Co-operative feedback inhibition by threonine and lysine was also included as necessary. We derived the simplest rate equations that describe the salient features of the enzymes in the physiological range of metabolite concentrations in order to incorporate them ultimately into a complete model of the threonine pathway, able to predict quantitatively the behaviour of the pathway under natural or engineered conditions.
The original paper reference is cited below:
An integrated study of threonine-pathway enzyme kinetics in Escherichia coli , Christophe Chassagnole, Badr Rais, Eric Quentin, David A. Fell and Jean-Pierre Mazat, 2001, Biochemical Journal , 356, 415-423. PubMed ID: 11368768

Component Asp
  values: Asp = 10 millimolar
  d(Asp)/dtime = -vAKI - vAKIII
Component aspp
  values: aspp = 0 millimolar
  d(aspp)/dtime = vAKI + vAKIII - vASD
Component ASA
  values: ASA = 0 millimolar
  d(ASA)/dtime = vASD - vHDH
Component hs
  values: hs = 0 millimolar
  d(hs)/dtime = vHDH - vHK
Component hsp
  values: hsp = 0 millimolar
  d(hsp)/dtime = vHK + vTS
Component Thr
  values: Thr = 0 millimolar
  d(Thr)/dtime = vTS
Component ATP
  values: ATP = 30 millimolar
  d(ATP)/dtime = -vAKI - vAKIII - vHK
Component ADP
  values: ADP = 0 millimolar
  d(ADP)/dtime = vAKI + vAKIII + vHK
Component NADPH
  values: NADPH = 0 millimolar
  d(NADPH)/dtime = -vASD - vHDH
Component NADP
  values: NADP = 0 millimolar
  d(NADP)/dtime = vASD + vHDH
Component Pi
  values: Pi = 0 millimolar
  d(Pi)/dtime = vASD + vTS
Component Lys
  values: Lys = 0 millimolar
  d(Lys)/dtime = 0
Component vAKI
  values: K_asp = 0.97 millimolar, K_ATP = 0.98 millimolar, K_aspp = 0.017 millimolar, K_ADP = 0.25 millimolar, K_iThr = 0.167 millimolar, alpha = 2.47, h_Thr = 4.09, K_eq = 0.00064, V_max_AK_I = 463 flux
  vAKI = V_max_AK_I * (Asp * ATP - aspp * ADP / K_eq) / ((K_asp * (1 + (Thr / K_iThr)^h_Thr) / (1 + (Thr / (K_iThr * alpha))^h_Thr) + aspp * K_asp / K_aspp + Asp) * (K_ATP * (1 + ADP / K_ADP) + ATP))
Component vASD
  values: K_aspp = 0.022 millimolar, K_NADPH = 0.029 millimolar, K_ASA = 0.11 millimolar, K_NADP = 0.144 millimolar, K_Pi = 10.2 millimolar, K_eq = 284000 millimolar, V_max_ASD = 598 flux
  vASD = V_max_ASD * (aspp * NADPH - ASA * NADP * Pi / K_eq) / ((K_aspp * (1 + ASA / K_ASA) * (1 + Pi / K_Pi) + aspp) * (K_NADPH * (1 + NADP / K_NADP) + NADPH))
Component vHDH
  values: K_ASA = 0.24 millimolar, K_NADPH = 0.037 millimolar, K_hs = 3.39 millimolar, K_NADP = 0.067 millimolar, K_iThr = 0.097 millimolar, alpha = 3.93, h = 1.41, K_eq = 1e+11, V_max_HDH = 2585 flux
  vHDH = V_max_HDH * (ASA * NADPH - hs * NADP / K_eq) / ((1 + (Thr / K_iThr)^h) / (1 + (Thr / (alpha * K_iThr))^h) * (K_ASA + hs * K_ASA / K_hs + ASA) * (K_NADPH * (1 + NADP / K_NADP) + NADPH))
Component vHK
  values: K_hs = 0.11 millimolar, K_ATP = 0.072 millimolar, K_iThr = 1.09 millimolar, K_iLys = 9.45 millimolar, K_ihs = 4.7 millimolar, K_iATP = 4.35 millimolar, V_max_HK = 483 flux
  vHK = V_max_HK * hs * ATP / ((K_hs * (1 + ATP / K_iATP) / (1 + Thr / K_iThr) + hs) * (K_ATP * (1 + hs / K_ihs) + ATP) * (1 + Lys / K_iLys))
Component vTS
  values: K_hsp = 0.31 millimolar, V_max_TS = 208 flux
  vTS = V_max_TS * hsp / (K_hsp + hsp)
Component vAKIII
  values: K_asp = 0.32 millimolar, K_ATP = 0.22 millimolar, K_aspp = 0.017 millimolar, K_ADP = 0.25 millimolar, K_iLys = 0.391 millimolar, h_Lys = 2.8, K_eq = 0.00064, V_max_AK_III = 299 flux
  vAKIII = V_max_AK_III * (Asp * ATP - aspp * ADP / K_eq) / ((1 + (Lys / K_iLys)^h_Lys) * (K_asp * (1 + aspp / K_aspp) + Asp) * (K_ATP * (1 + ADP / K_ADP) + ATP))